# S-adenosylmethionine:tRNA ribosyltransferase-isomerase
KEGG ortholog K07568
Symbol: queA
EC: 2.4.99.17

Reactions catalysed
- S-Adenosyl-L-methionine + tRNA 7-aminomethyl-7-carbaguanine <=> L-Methionine + Adenine + Epoxyqueuosine in tRNA (R10220)

Functional classification
- KEGG Orthology (KO) > Brite Hierarchies > Protein families: genetic information processing > Transfer RNA biogenesis
- Enzymes > 2. Transferases > 2.4  Glycosyltransferases > 2.4.99  Transferring other glycosyl groups > 2.4.99.17  S-adenosylmethionine:tRNA ribosyltransferase-isomerase
- Transfer RNA biogenesis > Prokaryotic type > tRNA modification factors > Other tRNA modification factors

Genes in model organisms
- Escherichia coli K-12 MG1655: queA
- Bacillus subtilis subsp. subtilis 168: queA
- Pseudomonas aeruginosa PAO1: queA
- Synechocystis sp. PCC 6803: queA

Cross-references
- COG: COG0809

References
- Van Lanen SG and Iwata-Reuyl D. Kinetic mechanism of the tRNA-modifying enzyme S-adenosylmethionine:tRNA ribosyltransferase-isomerase (QueA). Biochemistry 42:5312-20 (2003) doi:10.1021/bi034197u
